Reaction: 2-methylpropenoyl-CoA + H2O = (S)-3-hydroxyisobutanoyl-CoA
Mass and charge balanced.

The same reaction in each source database:
- BiGG: (S)-3-Hydroxyisobutyryl-CoA = H2O H2O + 2-Methylprop-2-enoyl-CoA
- KEGG: 2-Methylprop-2-enoyl-CoA + H2O <=> (S)-3-Hydroxyisobutyryl-CoA
- MetaCyc: (S)-3-hydroxy-isobutanoyl-CoA <=> methylacrylyl-CoA + H2O
- Rhea: 2-methylpropenoyl-CoA + H2O = (S)-3-hydroxyisobutanoyl-CoA
- SABIO-RK: H2O + 2-Methylprop-2-enoyl-CoA = (S)-3-Hydroxyisobutyryl-CoA
- ModelSEED: (S)-3-Hydroxy-2-methylpropionyl-CoA = H2O + Methacrylyl-CoA
- VMH: Water + 2-Methylprop-2-enoyl-CoA => (S)-3-Hydroxyisobutyryl-CoA

Names: 3-hydroxyacyl-CoA dehydratase (3-hydroxyisobutyryl-CoA) (mitochondria); Enoyl-coa hydratase, 3-Hydroxyisobutyryl-CoA forming; (S)-3-hydroxyisobutyryl-CoA hydro-lyase; methylacrylyl-CoA hydratase; Methylacrylyl-CoA hydratase; Enoyl hydrase; METHYLACYLYLCOA-HYDROXY-RXN.c; Unsaturated acyl-CoA hydratase; METHYLACYLYLCOA-HYDROXY-RXN.m; METHYLACYLYLCOA-HYDROXY-RXN.r; short-chain-enoyl-CoA hydratase; enoyl-CoA hydratase
EC numbers: 4.2.1.150 (short-chain-enoyl-CoA hydratase); 4.2.1.17 (enoyl-CoA hydratase)
Source identifiers: BiGG ECOAH12, BiGG ECOAH12m, KEGG R04224, MetaCyc METHYLACYLYLCOA-HYDROXY-RXN, Rhea 31175, SABIO-RK 3935, ModelSEED rxn20198, ModelSEED rxn20199, ModelSEED rxn37687, VMH ECOAH12, VMH ECOAH12m
MetaNetX MNXR198540
